Text mining of the figure suggests these Homo sapiens genes: PAX6, DMRTA1, ASCL1, DMRTA2, DMRT3, GSX2, LHX2, EMX2, FOXG1

Caption: DmrtA subfamily members contribute to the patterning of the telencephalon. Regulatory networks of telencephalic patterning molecules related to the contribution of DmrtA subfamily members (DmrtAs). DmrtAs are involved in subdivision along the dorsoventral axis of the telencephalon. Dmrta1 is a direct target of the transcription factor Pax6, which exhibits a rostral-high/lateral-high gradient expression. Dmrta1 represses Ascl1 expression in the ventral telencephalon, while Dmrt3 and Dmrta2 directly repress the expression of Gsx2. Therefore, DmrtAs are essential for determining the dorsoventral identity of progenitor cells by repressing ventralization. DmrtAs play roles in mediolateral patterning of the dorsal telencephalon. The caudal-medial signaling center secretes Wnts that are required for the formation of the medial telencephalic structure. Wnts and DmrtAs mutually regulate each other. Dmrt3 and Dmrta2 mainly determine the proper patterning of the caudal-medial telencephalon. Dmrta1 supports medial telencephalic development. The rostral factor Foxg1 represses Dmrt3 and Dmrta1 expression, and this molecular pathway may be needed to acquire the caudal-medial fate specification. Furthermore, Dmrta2 modulates the expression of transcription factors such as Pax6, Emx2, and Lhx2, leading to the proper patterning of the neocortex. C, caudal region; D, dorsal region; L, lateral region; M, medial region; R, rostral region; V, ventral region.
Paper: Multiple Functions of the Dmrt Genes in the Development of the Central Nervous System. Takako Kikkawa, et al. Front Neurosci. 2021;15:789583. PMC8695973, F2
Pathway figure: Multiple Functions of the Dmrt Genes in the Development of the Central Nervous System
